pralidoxime
Eisenia fetida, Comparative Toxicogenomics Database, MeSH C028797

Pralidoxime results in decreased activity of protein:
- ACHE (PMID 17705652)

Interactions in context:
- pralidoxime inhibits the reaction [Dichlorvos results in increased phosphorylation of and results in decreased activity of ACHE protein] (PMID 17705652)
- pralidoxime inhibits the reaction [methylparaoxon results in increased phosphorylation of and results in decreased activity of ACHE protein] (PMID 17705652)
- pralidoxime inhibits the reaction [O,O-diethyl O-3,5,6-trichloro-2-pyridyl phosphate results in increased phosphorylation of and results in decreased activity of ACHE protein] (PMID 17705652)
